Data on one enzyme class from the literature (BRENDA) (part 1 of 6)
Reaction: ATP + sulfate = diphosphate + adenylyl sulfate
Reaction and mechanism in Penicillium chrysogenum: ATP + sulfate = diphosphate + adenylyl sulfate (random sequence for the forward reaction with adenylylsulfate release being partially rate limiting) [Seubert 1983]
Natural substrates and products in Penicillium chrysogenum: ATP + sulfate <=> diphosphate + adenylylsulfate (the ATP sulfurylase-adenylylsulfate complex does not serve as a substrate for APS kinase, i.e. there is no substrate chanelling of APS between the two sulfate-activating enzymes) [Renosto 1989]
Substrates and products in Penicillium chrysogenum: ATP + molybdate <=> diphosphate + adenylyl molybdate [Renosto 1985, Seubert 1985]; ATP + MoO42- -> AMP + adenylylmolybdate [Renosto 1985, Renosto 1990, Seubert 1985]; ATP + sulfate <=> diphosphate + adenylylsulfate [Renosto 1985, Renosto 1989, Peck 1974, Renosto 1990, Farley 1979, Seubert 1983, Farley 1976, Seubert 1985, MacRae 2001, Medina 2001, MacRae 2002]; ATP + sulfate <=> diphosphate + adenylyl sulfate [Renosto 1985, Renosto 1990, Seubert 1983, Farley 1976, Seubert 1985]; ATP + CrO42- -> AMP + adenylyl-chromate (the ATP-sulfurylase catalyzes the hydrolysis of ATP to AMP and diphosphate in presence of MoO42-, CrO42-, WO42- or SO32-. The rate of the reaction with MoO42- is almost 100fold faster than the rate with sulfate) [Peck 1974]; ATP + MoO42- -> AMP + adenylylmolybdate (the ATP-sulfurylase catalyzes the hydrolysis of ATP to AMP and diphosphate in presence of MoO42-, CrO42-, WO42- or SO32-. The rate of the reaction with MoO42- is almost 100fold faster than the rate with sulfate) [Peck 1974]; ATP + WO42- -> AMP + adenylyl-wolframate (the ATP-sulfurylase catalyzes the hydrolysis of ATP to AMP and diphosphate in presence of MoO42-, CrO42-, WO42- or SO32-. The rate of the reaction with MoO42- is almost 100fold faster than the rate with sulfate) [Peck 1974]; ATP + chromate <=> diphosphate + adenylyl chromate [Seubert 1985]; ATP + CrO42- -> AMP + adenylyl-chromate [Seubert 1985]; ATP + selenate <=> diphosphate + adenylyl selenate [Seubert 1985]; ATP + SeO42- -> AMP + adenylylselenate [Seubert 1985]; ATP + tungstate <=> diphosphate + adenylyl tungstate [Seubert 1985]; ATP + WO42- -> AMP + adenylyl-wolframate [Seubert 1985]; ATP + MoO42- <=> AMP + adenylylmolybdate [Hanna 2004]; ATP + sulfate -> diphosphate + adenylylsulfate [Hanna 2004]
Metals and ions in Penicillium chrysogenum: Zn2+ (divalent cation required, Zn2+ is optimal) [Peck 1974]
Activators (+) in Penicillium chrysogenum: FSO3- (activates in presence of 0.15 mM of 3'-phosphoadenosine-5'-phosphate) [Renosto 1990]; S2O32- (activates SO42dependent reaction in presence of 0.15 mM of 3'-phosphoadenosine-5'-phosphate) [Renosto 1990]
Inhibitors (-) in Penicillium chrysogenum: FSO3- [Renosto 1985]; S2O32- [Renosto 1985]; 3'-phosphoadenosine-5'-phosphate (strong) [Renosto 1990]; 3'-phosphoadenosine-5'-phosphosulfate [Renosto 1990]; FSO3- (inhibition in absence of 3'-phosphoadenosine-5'-phosphate) [Renosto 1990]; MgATP2- [Renosto 1990]; MoO42- [Renosto 1990]; S2O32- (1 mM, 62% inhibition) [Renosto 1990]; SO32- (1 mM, 10-25% inhibition) [Renosto 1990]; diacetyl (significant inhibition in the presence of borate, protection by adenosine 5'-phosphosulfate, ATP or MgATP2- plus nitrate) [Farley 1979]; methylene blue (inactivated by light in presence of methylene blue, protection by adenosine 5'-phosphosulfate) [Farley 1979]; N-Acetylimidazole (76% of the original activity can be restored by treatment with hydroxylamine) [Farley 1979]; NO3- (dead-end inhibitor, competitive with SO42-) [Farley 1979]; Tetranitromethane (partial) [Farley 1979]; adenosine 5'-phosphosulfate (potent product inhibition, competitive with both MgATP2- and MoO42- in molybdolysis assay) [Seubert 1983]; ClO3- (competitive with SO42- or MoO42-, competitive against MgATP2-) [Seubert 1983]; ClO4- (competitive with SO42- or MoO42-, competitive against MgATP2-) [Seubert 1983]; FSO3- (competitive with SO42- or MoO42-, competitive against MgATP2-) [Seubert 1983]; NO3- (competitive with SO42- or MoO42-, competitive against MgATP2-) [Seubert 1983]; S2O32- (dead-end inhibitor, competitive with SO42- or MoO42-, noncompetitive against MgATP2-) [Seubert 1983]; adenosine 5'-phosphosulfate [Farley 1976, Seubert 1985]; AMP (competitive with MgATP2- and mixed-type with respect to SO42-) [Farley 1976]; ClO3- [Farley 1976]; ClO4- [Farley 1976]; MgATP2- (competitive with respect to adenosine 5'-phosphosulfate) [Farley 1976]; NO3- [Farley 1976]; MgATP2- (competitive with respect to adenosine 5'-phosphosulfate; mixed-type with respect to diphosphate) [Seubert 1985]; 3'-phosphoadenosine-5'-phosphate (allosteric) [MacRae 2002]; 3'-phosphoadenosine 5'-phosphosulfate (allosteric, binding of the inhibitor to the catalytic site as well as to the allosteric site of the wild type enzyme acts to decrease the degree of cooperativity) [Hanna 2004]; 5,5'-dithiobis(2-nitrobenzoic acid) (0.05 mM, rapid decrease in activity of wild-type enzyme (t1/2: 20 s), truncated enzyme del396-573 retains more than 97% of its activity after 30 min) [Hanna 2004]; adenosine 5'-phosphosulfate (competitive with both substrates) [Hanna 2004]; diphosphate (noncompetitive with respect to MgATP and sulfate) [Hanna 2004]
Inhibitors (-) in Penicillium chrysogenum: FSO3- (0.03 mM, 50% inhibition) [Hanna 2004]; NEM (0.15 mM, rapid decrease in activity of wild-type enzyme (t1/2: 45 s), truncated enzyme del396-573 retains more than 97% of its activity after 30 min) [Hanna 2004]; Phenylglyoxal (3 mM, irreversible inactivation of wild-type enzyme and mutant enzyme del396-573, t1/2: 5 min for both forms) [Hanna 2004]; thiosulfate (competitive with molybdate and noncompetitive with MgATP) [Hanna 2004]
Ki in Penicillium chrysogenum: 0.0034 mM for FSO3- (pH 8.0, 30°C) [Renosto 1985, Seubert 1983]; 0.36 mM for S2O32- (pH 8.0, 30°C) [Renosto 1985]; 0.000063 mM for 3'-phosphoadenosine-5'-phosphosulfate (pH 8.0, 30°C, at 0.1 mM MoO42-) [Renosto 1990]; 0.00008 mM for 3'-phosphoadenosine-5'-phosphosulfate (pH 8.0, 30°C, at 0.05 mM MgATP2-) [Renosto 1990]; 0.0004 mM for 3'-phosphoadenosine-5'-phosphosulfate (pH 8.0, 30°C, at 20 mM MoO42-) [Renosto 1990]; 0.0004 mM for 3'-phosphoadenosine-5'-phosphosulfate (at 5 mM MgATP2-) [Renosto 1990]; 0.5 mM for MgATP2- (pH 8.0, 30°C) [Renosto 1990]; 2.02 mM for MoO42- (pH 8.0, 30°C) [Renosto 1990]; 0.15 mM for ClO3- (pH 8.0, 30°C) [Farley 1976]; 0.25 mM for NO3- (pH 8.0, 30°C) [Farley 1976]; 0.3 mM for adenosine 5'-phosphosulfate (pH 8.0, 30°C) [Farley 1976]; 0.55 mM for AMP (pH 8.0, 30°C) [Farley 1976]; 0.71 mM for MgATP2- (pH 8.0, 30°C) [Farley 1976]; 0.04 mM for adenosine 5'-phosphosulfate (pH 8.0, 30°C) [Seubert 1985]; 0.33 mM for MgATP2- (pH 8.0, 30°C) [Seubert 1985]; 0.385 mM for MgATP2- (pH 8.0, 30°C, reaction with SeO42- or CrO42-) [Seubert 1985]; 0.41 mM for MgATP2- (pH 8.0, 30°C, reaction with SO42-) [Seubert 1985]; 0.417 mM for MgATP2- (pH 8.0, 30°C, reaction with MoO42-) [Seubert 1985]; 0.606 mM for MgATP2- (pH 8.0, 30°C, reaction with WO42-) [Seubert 1985]
KM in Penicillium chrysogenum: 0.0003 mM for adenosine 5'-phosphosulfate (pH 8.0, 30°C) [Renosto 1985, Seubert 1985]; 0.0065 mM for diphosphate (pH 8.0, 30°C) [Renosto 1985]; 0.0083 mM for diphosphate (pH 8.0, 30°C) [Renosto 1985]; 0.05 mM for ATP (pH 8.0, 30°C, at saturating concentrations of MoO42-) [Renosto 1985]; 0.05 mM for ATP (ATP in form of MgATP2-) [Renosto 1985]; 0.11 mM for MoO42- (pH 8.0, 30°C) [Renosto 1985]; 0.18 mM for ATP (pH 8.0, 30°C, at saturating concentrations of SO42-) [Renosto 1985]; 0.18 mM for ATP (ATP in form of MgATP2-) [Renosto 1985]; 0.55 mM for SO42- (pH 8.0, 30°C) [Renosto 1985, Seubert 1985]; 0.023 mM for ATP (pH 8.0, 30°C, reaction with MoO42-) [Renosto 1990]; 0.023 mM for ATP (ATP in form of MgATP2-) [Renosto 1990]; 0.093 mM for MoO42- (pH 8.0, 30°C) [Renosto 1990]; 0.15 mM for ATP (pH 8.0, 30°C) [Seubert 1983]; 0.15 mM for ATP (ATP in form of MgATP2-) [Seubert 1983]; 0.36 mM for SO42- (pH 8.0, 30°C) [Seubert 1983]; 0.38 mM for ATP (pH 8.0, 30°C) [Farley 1976]; 0.38 mM for ATP (ATP in form of MgATP2-) [Farley 1976]; 0.5 mM for SO42- (pH 8.0, 30°C) [Farley 1976]; 0.004 mM for diphosphate (pH 8.0, 30°C) [Seubert 1985]; 0.0077 mM for ATP (pH 8.0, 30°C, reaction with CrO42-) [Seubert 1985]; 0.0077 mM for ATP (ATP in form of MgATP2-) [Seubert 1985]; 0.031 mM for ATP (pH 8.0, 30°C, reaction with SeO42-) [Seubert 1985]; 0.031 mM for ATP (ATP in form of MgATP2-) [Seubert 1985]; 0.0374 mM for ATP (pH 8.0, 30°C, reaction with MoO42-) [Seubert 1985]; 0.0374 mM for ATP (ATP in form of MgATP2-) [Seubert 1985]; 0.059 mM for ATP (pH 8.0, 30°C, reaction with WO42-) [Seubert 1985]; 0.059 mM for ATP (ATP in form of MgATP2-) [Seubert 1985]; 0.13 mM for ATP (pH 8.0, 30°C) [Seubert 1985]; 0.13 mM for ATP (ATP in form of MgATP2-) [Seubert 1985]; 0.0004 mM for adenylylsulfate (pH 8.0, 30°C, wild-type enzyme) [Hanna 2004]; 0.0005 mM for adenylylsulfate (pH 8.0, 30°C, truncated mutant enzyme del396-573) [Hanna 2004]; 0.0092 mM for diphosphate (pH 8.0, 30°C, wild-type enzyme) [Hanna 2004]; 0.025 mM for diphosphate (pH 8.0, 30°C, truncated mutant enzyme del396-573) [Hanna 2004]; 0.027 mM for ATP (pH 8.0, 30°C, molybdolysis, truncated mutant enzyme del396-573) [Hanna 2004]; 0.027 mM for ATP (pH 8.0, 30°C, molybdolysis, wild-type enzyme) [Hanna 2004]; 0.076 mM for MoO42- (pH 8.0, 30°C, wild-type enzyme) [Hanna 2004]; 0.21 mM for ATP (pH 8.0, 30°C, synthesis of adenylylsulfate, wild-type enzyme) [Hanna 2004]; 0.29 mM for sulfate (pH 8.0, 30°C, wild-type enzyme) [Hanna 2004]
KM in Penicillium chrysogenum: 0.53 mM for MoO42- (pH 8.0, 30°C, truncated mutant enzyme del396-573) [Hanna 2004]; 2.6 mM for ATP (pH 8.0, 30°C, synthesis of adenylylsulfate, truncated mutant enzyme del396-573) [Hanna 2004]; 3.6 mM for sulfate (pH 8.0, 30°C, truncated mutant enzyme del396-573) [Hanna 2004]
kcat in Penicillium chrysogenum: 1.8 s-1 for ATP (pH 8.0, 30°C, synthesis of adenylylsulfate, truncated mutant enzyme del396-573) [Hanna 2004]; 1.8 s-1 for sulfate (pH 8.0, 30°C, truncated mutant enzyme del396-573) [Hanna 2004]; 10.8 s-1 for ATP (pH 8.0, 30°C, synthesis of adenylylsulfate, wild-type enzyme) [Hanna 2004]; 10.8 s-1 for sulfate (pH 8.0, 30°C, wild-type enzyme) [Hanna 2004]; 13.7 s-1 for ATP (pH 8.0, 30°C, molybdolysis, truncated mutant enzyme del396-573) [Hanna 2004]; 13.7 s-1 for MoO42- (pH 8.0, 30°C,truncated mutant enzyme del396-573) [Hanna 2004]; 24.4 s-1 for ATP (pH 8.0, 30°C, molybdolysis, wild-type enzyme) [Hanna 2004]; 24.4 s-1 for MoO42- (pH 8.0, 30°C, wild-type enzyme) [Hanna 2004]; 46.6 s-1 for adenylylsulfate (pH 8.0, 30°C, truncated mutant enzyme del396-573) [Hanna 2004]; 46.6 s-1 for adenylylsulfate (pH 8.0, 30°C, wild-type enzyme) [Hanna 2004]; 73.3 s-1 for diphosphate (pH 8.0, 30°C, truncated mutant enzyme del396-573) [Hanna 2004]; 73.3 s-1 for diphosphate (pH 8.0, 30°C, wild-type enzyme) [Hanna 2004]
Source tissue in Penicillium chrysogenum: mycelium [Medina 2001]
Variants in Penicillium chrysogenum: del396-573 (recombinant ATP sulfurylase lacking the C-terminal allosteric domain is monomeric and noncooperative. Mutant enzyme is less heat stable than wild-type enzyme. Wild-type enzyme behaves cooperative at pH 6.5, truncated enzyme form displays normal hyperbolic behavior) [Hanna 2004]
Subunits in Penicillium chrysogenum: hexamer (6 * 69000, SDS-PAGE) [Renosto 1985]; octamer (8 * 56000) [Peck 1974]; x * 67000, SDS-PAGE [Renosto 1990]; the hexameric enzyme is a dimer of triads in the shape of an ablate ellipsoid 140 A diameter * 70 A. Each subunit is divided into a discrete N-terminal domain, a central catalytic domain, and a C-terminal allosteric domain [MacRae 2001]; hexamer (wild-type enzyme) [Hanna 2004]; monomer (1 * 46000,truncated mutant enzyme del396-573, SDS-PAGE) [Hanna 2004]
Molecular weight in Penicillium chrysogenum: 69000 Da (6 * 69000, SDS-PAGE) [Renosto 1985]; 440000 Da (gel filtration) [Renosto 1985]; 56000 Da (8 * 56000) [Peck 1974]; 420000-440000 Da [Peck 1974]; 67000 Da (x * 67000, SDS-PAGE) [Renosto 1990]
Temperature optimum in Penicillium chrysogenum: 20 °C (in a 20 min assay) [Renosto 1985]
pH stability in Penicillium chrysogenum: 4.4 (enzyme of Penicillium chrysogenum denaturates with a rate constant nearly 100fold greater than that of the Penicillium duponti enzyme) [Renosto 1985]
Thermal stability in Penicillium chrysogenum: 65 °C (enzyme of Penicillium chrysogenum denaturates with a rate constant nearly 100fold greater than that of the Penicillium duponti enzyme) [Renosto 1985]; Q10 is 1.85 between 30°C and 40°C [Peck 1974]; 50 °C (stable for 5 min) [Peck 1974]; the reversible temperature-dependent transitions of the enzyme may play a role in energy conservation at high temperatures where the organism can survive but not grow optimally [Medina 2001]; 45 °C (t1/2 for mutant enzyme del396-573: 1.5 min) [Hanna 2004]; 50 °C (t1/2 for mutant enzyme del396-573: 0.3 min, wild-type enzyme is stable for more than 2 h) [Hanna 2004]; 62 °C (t1/2 for wild-type enzyme: 1.5 min) [Hanna 2004]
Crystal structure in Penicillium chrysogenum: recombinant enzyme expressed in Escherichia coli, crystals are grown by hanging drop vapor diffusion at 4°C [MacRae 2001]; recombinant enzyme expressed in Escherichia coli, crystals are grown at 22°C by vapor diffusion in hanging drops, crystal structure of the enzyme bound to the allosteric inhibitor 3'-phosphoadenosine-5'-phosphosulfate determined at 2.6 A resolution [MacRae 2002]
Cloning in Penicillium chrysogenum: truncated enzyme form [Hanna 2004]
Reaction and mechanism in Glycine max: ATP + sulfate = diphosphate + adenylyl sulfate (analysis of the bi bi substrate kinetic mechanism of GmATPS1. The enzyme shows a kinetic mechanism in which ATP and APS are the first substrates bound in the forward and reverse reactions, respectively) [Ravilious 2013]; ATP + sulfate = diphosphate + adenylyl sulfate (reaction mechanism in which nucleophilic attack by sulfate on the alpha-phosphate of ATP involves transition state stabilization by Arg248, Asn249, His255, and Arg349. ATP sulfurylase overcomes the energetic barrier of APS synthesis by distorting nucleotide structure, identification of critical residues for catalysis, overview) [Herrmann 2014]
Natural substrates and products in Glycine max: ATP + sulfate <=> diphosphate + adenylyl sulfate [Ravilious 2013]; ATP + sulfate -> diphosphate + adenylyl sulfate [Anjum 2015, Herrmann 2014]; diphosphate + adenylyl sulfate <=> ATP + sulfate [Herrmann 2014]
Substrates and products in Glycine max: ATP + sulfate <=> diphosphate + adenylyl sulfate [Phartiyal 2006]; diphosphate + adenylyl sulfate <=> ATP + sulfate [Phartiyal 2006]; diphosphate + adenylyl sulfate <=> ATP + sulfate (diphosphate in form of magnesium diphosphate) [Phartiyal 2006]; no binding of diphosphate to enzyme GmATPS1 [Ravilious 2013]
Cofactors in Glycine max: ATP [Ravilious 2013, Anjum 2015]
Metals and ions in Glycine max: Mg2+ (for APS synthesis assay contains 15 mM MgCl2, for ATP synthesis assay contains 5 mM MgCl2) [Phartiyal 2006]; Mg2+ (required) [Ravilious 2013, Anjum 2015]
Activators (+) in Glycine max: the enzyme responds to chilling or cold stress [Anjum 2015]
KM in Glycine max: 0.00211 mM for sulfate (forward reaction, APS synthesis) [Phartiyal 2006]; 0.0191 mM for diphosphate (reverse reaction, ATP synthesis) [Phartiyal 2006]; 0.0191 mM for diphosphate (diphosphate in form of magnesium diphosphate) [Phartiyal 2006]; 0.0245 mM for adenylyl sulfate (reverse reaction, ATP synthesis) [Phartiyal 2006]; 0.195 mM for ATP (forward reaction, APS synthesis) [Phartiyal 2006]; steady-state kinetic analysis of wild-type and mutant enzymes, overview [Herrmann 2014]; 0.0044 mM for adenylyl sulfate (pH 8.0, 25°C, recombinant mutant H255A) [Herrmann 2014]; 0.0065 mM for adenylyl sulfate (pH 8.0, 25°C, recombinant mutant N249D) [Herrmann 2014]; 0.0127 mM for adenylyl sulfate (pH 8.0, 25°C, recombinant mutant H333Q) [Herrmann 2014]; 0.022 mM for diphosphate (pH 8.0, 25°C, recombinant mutant H333Q) [Herrmann 2014]; 0.0226 mM for adenylyl sulfate (pH 8.0, 25°C, recombinant mutant H255Q) [Herrmann 2014]; 0.0247 mM for adenylyl sulfate (pH 8.0, 25°C, recombinant mutant F245L) [Herrmann 2014]; 0.0272 mM for adenylyl sulfate (pH 8.0, 25°C, recombinant mutant H252D) [Herrmann 2014]; 0.0282 mM for adenylyl sulfate (pH 8.0, 25°C, recombinant mutant L258A) [Herrmann 2014]; 0.0342 mM for adenylyl sulfate (pH 8.0, 25°C, recombinant wild-type enzyme) [Herrmann 2014]; 0.0346 mM for adenylyl sulfate (pH 8.0, 25°C, recombinant mutant R349K) [Herrmann 2014]; 0.0363 mM for adenylyl sulfate (pH 8.0, 25°C, recombinant mutant F245A) [Herrmann 2014]; 0.0385 mM for adenylyl sulfate (pH 8.0, 25°C, recombinant mutant L258V) [Herrmann 2014]; 0.0399 mM for diphosphate (pH 8.0, 25°C, recombinant mutant H255A) [Herrmann 2014]; 0.0402 mM for adenylyl sulfate (pH 8.0, 25°C, recombinant mutant Q246A) [Herrmann 2014]; 0.0432 mM for adenylyl sulfate (pH 8.0, 25°C, recombinant mutant N249A) [Herrmann 2014]; 0.045 mM for adenylyl sulfate (pH 8.0, 25°C, recombinant mutant Q246N) [Herrmann 2014]; 0.0458 mM for diphosphate (pH 8.0, 25°C, recombinant wild-type enzyme) [Herrmann 2014]; 0.047 mM for adenylyl sulfate (pH 8.0, 25°C, recombinant mutant R248K) [Herrmann 2014]; 0.0556 mM for diphosphate (pH 8.0, 25°C, recombinant mutant Q246N) [Herrmann 2014]; 0.0694 mM for diphosphate (pH 8.0, 25°C, recombinant mutant N249D) [Herrmann 2014]; 0.085 mM for diphosphate (pH 8.0, 25°C, recombinant mutant H252D) [Herrmann 2014]; 0.114 mM for diphosphate (pH 8.0, 25°C, recombinant mutant H255Q) [Herrmann 2014]; 0.117 mM for diphosphate (pH 8.0, 25°C, recombinant mutant Q246A) [Herrmann 2014]
KM in Glycine max: 0.118 mM for diphosphate (pH 8.0, 25°C, recombinant mutant F245L) [Herrmann 2014]; 0.153 mM for diphosphate (pH 8.0, 25°C, recombinant mutant F245A) [Herrmann 2014]; 0.208 mM for diphosphate (pH 8.0, 25°C, recombinant mutant L258V) [Herrmann 2014]; 0.312 mM for adenylyl sulfate (pH 8.0, 25°C, recombinant mutant Q246E) [Herrmann 2014]; 0.373 mM for diphosphate (pH 8.0, 25°C, recombinant mutant L258A) [Herrmann 2014]; 0.428 mM for diphosphate (pH 8.0, 25°C, recombinant mutant R248K) [Herrmann 2014]; 0.59 mM for diphosphate (pH 8.0, 25°C, recombinant mutant R349K) [Herrmann 2014]; 0.611 mM for diphosphate (pH 8.0, 25°C, recombinant mutant Q246E) [Herrmann 2014]; 1.078 mM for diphosphate (pH 8.0, 25°C, recombinant mutant N249A) [Herrmann 2014]
kcat in Glycine max: 1.49 s-1 for ATP (forward reaction, APS synthesis) [Phartiyal 2006]; 2.11 s-1 for sulfate (forward reaction, APS synthesis) [Phartiyal 2006]; 19.1 s-1 for diphosphate (reverse reaction, ATP synthesis) [Phartiyal 2006]; 24.5 s-1 for adenylyl sulfate (reverse reaction, ATP synthesis) [Phartiyal 2006]
Specific activity in Glycine max: ATPS activity gradually increases during cold treatment, after 72h at 10°C ATPS activity is 2.2fold higher [Phartiyal 2006]; ATPS activity in stem and leaf tissue are comparable but lower than in seeds and roots [Phartiyal 2006]; ATPS activity in young seeds is several-folds higher than in any other tissue [Phartiyal 2006]; 2.9 µmol/min/mg (specific activity for APS synthesis) [Phartiyal 2006]; 48.7 µmol/min/mg (specific activity for ATP synthesis) [Phartiyal 2006]
Function in Glycine max: evolution (in plants, gene families encode multiple isoforms of ATP sulfurylase with varied expression patterns and organelle localization) [Ravilious 2013]; metabolism (the first enzymatic reaction in the sulfur assimilation pathway of plants is the non-reductive adenylation of sulfate catalysed by ATP sulfurylase to yield adenylyl sulfate, APS, and diphosphate. The enzyme also catalyzes the next step, producing ADP and 3'-phosphoadenylyl sulfate from ATP and adenylyl sulfate, cf. EC 2.7.1.25) [Ravilious 2013]; physiological function (the sulfur assimilation pathway provides sulfide for a range of biosynthetic pathways that supply methionine, glutathione, ironsulfur clusters, vitamin cofactors such as biotin and thiamin, and multiple specialized metabolites such as glucosinolates) [Ravilious 2013]; metabolism (as the first committed step of S-assimilation, ATP-sulfurylase (ATP-S) catalyzes sulfate activation and yields the activated high-energy compound adenosine-5'-phosphosulfate that is reduced to sulfide and incorporated into cysteine. In turn, cysteine acts as a precursor or donor of reduced S for arange of S-compounds such as methionine, glutathione (GSH), homo-GSH,and phytochelatins. Schematic representation of pathway of sulfate assimilation, reaction catalyzed by ATP-sulfurylase (ATP-S), and its regulation by major factors) [Anjum 2015]; physiological function (S-compound-mediated role of enzyme ATP-S in plant stress tolerance, ATP-S-intrinsic regulation by major S-compounds, overview. Sulfur stands fourth in the list of major plant nutrients after N, P, and K, and its importance is being increasingly emphasized in agriculture and plant stress tolerance, because S-deficiency in agricultural-soils is becoming widespread globally. Plant harbored-S is metabolically inert and is of no significance if it is not efficiently assimilated into physiologically/biochemically exploitable organic forms that is performed by the process of S-assimilation involving the ATP-sulfurylase) [Anjum 2015]; metabolism (ATP sulfurylase plays a critical role in the plant sulfur assimilation pathway by catalyzing its first committed step via the energetically unfavorable formation of APS. ATP sulfurylase synthesizes adenosine 5'-phosphosulfate (APS) from sulfate and ATP) [Herrmann 2014]; the enzyme has several highly conserved substrate binding motifs in the active site and a distinct dimerization interface compared with other ATP sulfurylases but is similar to mammalian 3'-phosphoadenosine 5'-phosphosulfate synthetase. Residues involved in catalysis and substrate binding, overview [Herrmann 2014]
Expression in Glycine max: up-regulated (the enzyme responds to chilling or cold stress) [Anjum 2015]
Localisation in Glycine max: chloroplast [Anjum 2015]; mitochondrion [Anjum 2015]; chloroplast (the enzyme has a plastid localization sequence (residues 1-48)) [Herrmann 2014]
Source tissue in Glycine max: leaf [Phartiyal 2006]; by northern blot analysis a decline in the ATPS transcript level during seed development can be found [Phartiyal 2006]; root (ATPS mRNA is most abundant in root tissue, cold treatment induces RNA accumulation and enhances the specific activity of ATPS in root tissue) [Phartiyal 2006]; seed [Phartiyal 2006]; stem [Phartiyal 2006]
Post-translational modification in Glycine max: ATPS contains a chloroplast/plastid transit peptide sequence in its N-terminal region, processing of the transit peptide releases a mature protein of 46.4 kDa an a pI of 6.26 [Phartiyal 2006]
Variants in Glycine max: DELTA48 (a truncated version of soybean ATPS lacking the first 48 amino acids is generated for protein expression and purification, removal of the putative localisation sequence improves the yield of N-terminally His-tagged protein in Escherichia coli) [Phartiyal 2006]; the plant enzymes only contain ATP sulfurylase domain, unlike the human and yeast enzymes which include an APS kinase domain, located at the N- or C-terminal regions, respectively [Phartiyal 2006]; F245A (site-directed mutagenesis, shows increased activity compared to the wild-type enzyme) [Herrmann 2014]; F245L (site-directed mutagenesis, shows increased activity compared to the wild-type enzyme) [Herrmann 2014]; H252N (site-directed mutagenesis, shows reduced activity compared to the wild-type enzyme) [Herrmann 2014]; H255A (site-directed mutagenesis, shows highly reduced activity compared to the wild-type enzyme) [Herrmann 2014]; H255Q (site-directed mutagenesis, shows reduced activity compared to the wild-type enzyme) [Herrmann 2014]; H333Q (site-directed mutagenesis, shows highly increased activity compared to the wild-type enzyme) [Herrmann 2014]; L258A (site-directed mutagenesis, shows slightly reduced activity compared to the wild-type enzyme) [Herrmann 2014]; L258V (site-directed mutagenesis, shows reduced activity compared to the wild-type enzyme) [Herrmann 2014]; enzymes of the sulfur assimilation pathway are potential targets for improving nutrient content and environmental stress responses in plants [Herrmann 2014]; N249A (site-directed mutagenesis, shows highly reduced activity compared to the wild-type enzyme) [Herrmann 2014]; N249D (site-directed mutagenesis, shows very highly decreased activity compared to the wild-type enzyme) [Herrmann 2014]; Q246A (site-directed mutagenesis, shows reduced activity compared to the wild-type enzyme) [Herrmann 2014]; Q246E (site-directed mutagenesis, shows reduced activity compared to the wild-type enzyme) [Herrmann 2014]; Q246N (site-directed mutagenesis, shows very highly increased activity compared to the wild-type enzyme) [Herrmann 2014]; R248K (site-directed mutagenesis, shows highly reduced activity compared to the wild-type enzyme) [Herrmann 2014]; R349K (site-directed mutagenesis, shows very highly decreased activity compared to the wild-type enzyme) [Herrmann 2014]
Subunits in Glycine max: homodimer (enzyme functions as a 2 * 50000 Da homodimer) [Phartiyal 2006]; homodimer (ATP sulfurylase domain structure and oligomerization, overview) [Herrmann 2014]
Molecular weight in Glycine max: ATPS contains a chloroplast/plastid transit peptide sequence in its N-terminal region, processing of the transit peptide releases a mature protein of 46.4 kDa an a pI of 6.26 [Phartiyal 2006]; 50000 Da (enzyme functions as a 2 * 50000 Da homodimer) [Phartiyal 2006]; 52000 Da (predicted from cDNA sequence, enzyme functions as a 100 kDa homodimer) [Phartiyal 2006]
pH optimum in Glycine max: 8 (assay at) [Phartiyal 2006, Herrmann 2014]
Temperature optimum in Glycine max: 25 °C (assay at) [Herrmann 2014]
pI in Glycine max: ATPS contains a chloroplast/plastid transit peptide sequence in its N-terminal region, processing of the transit peptide releases a mature protein of 46.4 kDa an a pI of 6.26 [Phartiyal 2006]; 7.3 (predicted from cDNA sequence) [Phartiyal 2006]
Crystal structure in Glycine max: ATP sulfurylase isoform 1 in complex with APS, X-ray diffraction structure determination and analysis [Herrmann 2014]
Cloning in Glycine max: cloned in Escherichia coli as a truncated version of soybean ATPS lacking the first 48 amino acids, removal of the putative localisation sequence improves the yield of N-terminally His-tagged protein in Escherichia coli [Phartiyal 2006]; the protein is insoluble when the full-length cDNA of soybean ATPS, including the chloroplast/plastid localisation sequence, is used for expression in Escherichia coli [Phartiyal 2006]; recombinant expression of His-tagged enzyme in Escherichia coli BL21(DE3) [Ravilious 2013]; sequence comparisons and phylogenetic tree, recombinant expression of wild-type and mutant N-terminally truncated and His6-tagged enzymes in Escherichia coli strain Rosetta (DE3) [Herrmann 2014]
Purification in Glycine max: N-terminal His-tagged protein is passed over a Ni2+-NTA column [Phartiyal 2006]; recombinant His-tagged enzyme from Escherichia coli BL21(DE3) by nickel affinity chromatography, gel filtration, and ultrafiltration [Ravilious 2013]; recombinant wild-type and mutant N-terminally truncated and His6-tagged enzymes from Escherichia coli strain Rosetta (DE3) by nicke affinity chromatography and gel filtration [Herrmann 2014]
Application in Glycine max: agriculture (increasing the expression level of this key enzyme during soybean seed development could lead to an increase in the availability of sulfur amino acids, thereby enhancing the nutritional value of the crop) [Phartiyal 2006]

Enzyme: EC 2.7.7.4: sulfate adenylyltransferase.
Class: Transferases > Transferring phosphorus-containing groups > Nucleotidyltransferases
Synonyms: 3'-phospho-adenosine-5'-phosphosulphate synthase, AcATPS1, adenosine 5'-triphosphate sulphurylase, adenosine 5'-triphosphate-sulfurylase, adenosine triphosphate sulfurylase, adenosine triphosphate sulphurylase, adenosine triphosphate-sulphurylase, adenosine-5'-triphosphate sulfurylase, adenosinetriphosphate sulfurylase, adenylylsulfate pyrophosphorylase, adenylyltransferase, sulfate, APS1, APS2, ATP sulfurylase, ATP sulfurylase-APS kinase, ATP sulphurylase, ATP-sulfurylase, ATP: sulfate adenylyl transferase, ATPS, ATPS1, CysD, MgATP:sulfate adenylyltransferase, PAPS synthase, PAPS synthase1, PAPS synthase2, PAPSS1, PAPSs2, sulfurylase, TtATPS
BRENDA pathways: sulfate reduction
KEGG pathways: Biosynthesis of secondary metabolites; Microbial metabolism in diverse environments; Purine metabolism; Selenocompound metabolism; Sulfur metabolism
MetaCyc pathways: assimilatory sulfate reduction II; assimilatory sulfate reduction III; assimilatory sulfate reduction IV; dissimilatory sulfate reduction I (to hydrogen sufide)); selenate reduction; sulfate activation for sulfonation; sulfite oxidation III
Protein in Penicillium chrysogenum: studied in [Renosto 1985, Renosto 1989, Peck 1974, Renosto 1990, Farley 1979, Seubert 1983, Farley 1976, Seubert 1985, Medina 2001]; met3 (Q12650) [MacRae 2001, MacRae 2002, Hanna 2004]
Protein in Glycine max: Q8SAG1 [Phartiyal 2006]; Q8SAG1 (ATP sulfurylase isoform 1) [Ravilious 2013, Herrmann 2014]; LOC100805275 (I1LWX5), I1N6H7, LOC100817530 (I1NGL3), Q8SAG1 (LOC100805275 (I1LWX5): gene Glyma13g06940; gene Glyma13g06940; I1N6H7: gene Glyma19g05020; gene Glyma19g05020; LOC100817530 (I1NGL3): gene Glyma20g28980; gene Glyma20g28980; Q8SAG1: gene Glyma10g38760; gene Glyma10g38760) [Anjum 2015]
Names used in Glycine max: ATP sulfurylase [Phartiyal 2006, Ravilious 2013, Herrmann 2014]; ATPS [Phartiyal 2006]; ATP sulfurylase isoform 1 [Ravilious 2013]; ATP: sulfate adenylyl transferase [Ravilious 2013]; ATPS1 [Ravilious 2013]; ATP-S [Anjum 2015]; ATP-sulfurylase [Anjum 2015]

References:
[Renosto 1985] Renosto, F.; Schultz, T.; Re, E.; Mazer, J.; Chandler, C.J.; Barron, A.; Segel, I.H. Comparative stability and catalytic and chemical properties of the sulfate-activating enzymes from Penicillium chrysogenum (mesophile) and Penicillium duponti (thermophile) (1985), J. Bacteriol., 164, 674-683.
[Renosto 1989] Renosto, F.; Martin, R.L.; Segel, I.H. Sulfate-activating enzymes of Penicillium chrysogenum. The ATP sulfurylase.adenosine 5-phosphosulfate complex does not serve as a substrate for adenosine 5-phosphosulfate kinase (1989), J. Biol. Chem., 264, 9433-9437.
[Peck 1974] Peck, H.D. Sulfation linked to ATP cleavage (1974), The Enzymes, 3rd. Ed. (Boyer, P. D. , ed. ), 10, 651-669.
[Renosto 1990] Renosto, F.; Martin, R.L.; Wailes, L.M.; Daley, L.A.; Segel, I.H. Regulation of inorganic sulfate activation in filamentous fungi. Allosteric inhibition of ATP sulfurylase by 3-phosphoadenosine-5-phosphosulfate (1990), J. Biol. Chem., 265, 10300-10308.
[Farley 1979] Farley, J.R.; Christie, E.A.; Seubert, P.A.; Segel, I.H. Adenosine triphosphate sulfurylase from Penicillium chrysogenum. Evidence for essential arginine, histidine, and tyrosine residues (1979), J. Biol. Chem., 254, 3537-3542.
[Seubert 1983] Seubert, P.A.; Hoang, L.; Renosto, F.; Segel, I.H. ATP sulfurylase from Penicillium chrysogenum: measurements of the true specific activity of an enzyme subject to potent product inhibition and a reassessment of the kinetic mechanism (1983), Arch. Biochem. Biophys., 225, 679-691.
[Farley 1976] Farley, J.R.; Cryns, D.F.; Yang, Y.H.J.; Segel, I.H. Adenosine triphosphate sulfurylase from penicillium chrysogenum. Steady state kinetics of the forward and reverse reactions (1976), J. Biol. Chem., 251, 4389-4397.
[Seubert 1985] Seubert, P.A.; Renosto, F.; Knudson, P.; Segel, I.H. Adenosinetriphosphate sulfurylase from Penicillium chrysogenum: steady-state kinetics of the forward and reverse reactions, alternative substrate kinetics, and equilibrium binding studies (1985), Arch. Biochem. Biophys., 240, 509-523.
[MacRae 2001] MacRae, I.J.; Segel, I.H.; Fisher, A.J. Crystal structure of ATP sulfurylase from Penicillium chrysogenum: insights into the allosteric regulation of sulfate assimilation (2001), Biochemistry, 40, 6795-6804.
[Medina 2001] Medina, D.C.; Hanna, E.; MacRae, I.J.; Fisher, A.J.; Segel, I.H. Temperature effects on the allosteric transition of ATP sulfurylase from Penicillium chrysogenum (2001), Arch. Biochem. Biophys., 393, 51-60.
[MacRae 2002] MacRae, I.J.; Segel, I.H.; Fisher, A.J. Allosteric inhibition via R-state destabilization in ATP sulfurylase from Penicillium chrysogenum (2002), Nat. Struct. Biol., 9, 945-949.
[Hanna 2004] Hanna, E.; Ng, K.F.; MacRae, I.J.; Bley, C.J.; Fisher, A.J.; Segel, I.H. Kinetic and stability properties of Penicillium chrysogenum ATP sulfurylase missing the C-terminal regulatory domain (2004), J. Biol. Chem., 279, 4415-4424.
[Phartiyal 2006] Phartiyal, P.; Kim, W.S.; Cahoon, R.E.; Jez, J.M.; Krishnan, H.B. Soybean ATP sulfurylase, a homodimeric enzyme involved in sulfur assimilation, is abundantly expressed in roots and induced by cold treatment (2006), Arch. Biochem. Biophys., 450, 20-29.
[Ravilious 2013] Ravilious, G.; Herrmann, J.; Lee, S.; Westfall, C.; Jez, J. Kinetic mechanism of the dimeric ATP sulfurylase from plants (2013), Biosci. Rep., 33, 585-591.
[Anjum 2015] Anjum, N.A.; Gill, R.; Kaushik, M.; Hasanuzzaman, M.; Pereira, E.; Ahmad, I.; Tuteja, N.; Gill, S.S. ATP-sulfurylase, sulfur-compounds, and plant stress tolerance (2015), Front. Plant Sci., 6, 210.
[Herrmann 2014] Herrmann, J.; Ravilious, G.E.; McKinney, S.E.; Westfall, C.S.; Lee, S.G.; Baraniecka, P.; Giovannetti, M.; Kopriva, S.; Krishnan, H.B.; Jez, J.M. Structure and mechanism of soybean ATP sulfurylase and the committed step in plant sulfur assimilation (2014), J. Biol. Chem., 289, 10919-10929.